ZSCAN12
Organism: Homo sapiens
Identifier: O43309
Protein name: Zinc finger and SCAN domain-containing protein 12

Regulation collected from pathway and interaction resources:
1. Binding partners, no direction known: MID2 [HuRI, IntAct; PMID 25416956, 32296183]; ZNF446 [HINT, HuRI, IntAct; PMID 31403225, 32296183]

Intercellular roles and location: intracellular